Renin-angiotensin system and its bypass loops and converging signaling pathways can be targeted at different points
Therapeutic Targeting of Cancer Stem Cells via Modulation of the Renin-Angiotensin System. Imogen M. Roth, et al. Front Oncol. 2019;9:745. PMC6694711, Figure 2

The renin-angiotensin system and its bypass loops and converging signaling pathways can be targeted at different points. The renin-angiotensin system (black) regulates blood pressure, stem cell differentiation, and tumor development. Bypass loops in the system involving cathepsins and chymase (green) provide redundancy, while convergent inflammatory and development signaling pathways (blue) have multiple roles and effects. Multiple points of the pathway can be targeted by specific inhibitors (red). ACE, angiotensin converting enzyme; ARBs, ATIIR1 blockers; ROS, reactive oxygen species; NSAIDS, non-steroidal anti-inflammatory drugs.

Text mining of the figure suggests these Homo sapiens genes: CTNNB1, MT-CO2, ACE
